Relations of Homo sapiens AKR7A2 in Recon X, through Pathway Commons
Pathway Commons derived these pairs by rule from the database's reactions. Any PMIDs belong to those reactions, and may not test the pair.

AKR7A2 catalyses a step that follows the step catalysed by ADH1A [PMID 1537826, 2296157, 9823300, 12071861, 15987839]; ADH1B [PMID 1537826, 2296157, 9823300, 12071861, 15987839]; ADH1C [PMID 1537826, 2296157, 9823300, 12071861, 15987839]; ADH4 [PMID 1537826, 2296157, 9823300, 12071861, 15987839]; ADH5 [PMID 1537826, 2296157, 9823300, 12071861, 15987839]; ADH6 [PMID 1537826, 2296157, 9823300, 12071861, 15987839]; ADH7 [PMID 1537826, 2296157, 9823300, 12071861, 15987839]; ADHFE1 [PMID 1537826, 2296157, 9823300, 12071861, 15987839]; AKR1A1 [PMID 1537826, 9823300, 12071861]; AKR1B1 [PMID 1537826, 9823300, 12071861]; AOC3 [PMID 1537826, 2296157, 9823300, 10328770, 12071861, 12878330 and 1 more]; APRT [PMID 6014, 20958, 1537826, 2296157, 4383524, 4391087 and 8 more]; CYP2E1 [PMID 1537826, 2296157, 8853285, 9823300, 12071861, 15987839 and 1 more]; GANC [PMID 7018580, 9823300, 12071861, 12370436]; GBA1 [PMID 9823300, 12071861, 15982918]; HPRT1 [PMID 6014, 20958, 1537826, 2296157, 4383524, 4391087 and 8 more]; PGGHG [PMID 9823300, 12071861]; PTGR3 [PMID 1537826, 2296157, 9823300, 12071861, 15987839]; PYGB [PMID 3346228, 9823300, 12071861]; PYGL [PMID 3346228, 9823300, 12071861]; PYGM [PMID 3346228, 9823300, 12071861]; SLC2A1 [PMID 1701966, 2182619, 2656669, 3103217, 3170580, 3399500 and 26 more]; SLC2A10 [PMID 1701966, 2182619, 2656669, 3103217, 3170580, 3399500 and 25 more]; SLC2A11 [PMID 1701966, 2182619, 2656669, 3103217, 3170580, 3399500 and 25 more]; SLC2A12 [PMID 1701966, 2182619, 2656669, 3103217, 3170580, 3399500 and 25 more].
AKR7A2 catalyses a step that follows the step catalysed by SLC2A14 [PMID 1701966, 2182619, 2656669, 3103217, 3170580, 3399500 and 25 more]; SLC2A2 [PMID 1701966, 2182619, 2656669, 3103217, 3170580, 3399500 and 25 more]; SLC2A3 [PMID 1701966, 2182619, 2656669, 3103217, 3170580, 3399500 and 25 more]; SLC2A4 [PMID 1701966, 2182619, 2656669, 3103217, 3170580, 3399500 and 25 more]; SLC2A6 [PMID 1701966, 2182619, 2656669, 3103217, 3170580, 3399500 and 25 more]; SLC2A7 [PMID 1701966, 2182619, 2656669, 3103217, 3170580, 3399500 and 25 more]; SLC2A8 [PMID 1701966, 2182619, 2656669, 3103217, 3170580, 3399500 and 25 more]; SLC2A9 [PMID 1701966, 2182619, 2656669, 3103217, 3170580, 3399500 and 25 more]; SLC5A1 [PMID 2490366, 8063771, 9823300, 11024018, 11034615, 12071861 and 3 more]; SLC5A10 [PMID 1372904, 1415574, 7537337, 7789985, 8282810, 9823300 and 5 more]; SLC5A12 [PMID 1372904, 1415574, 7537337, 7789985, 8282810, 9823300 and 5 more]; SLC5A2 [PMID 1372904, 1415574, 7537337, 7789985, 8282810, 9823300 and 5 more]; SLC5A3 [PMID 1372904, 1415574, 7537337, 7789985, 8282810, 9823300 and 5 more]; SLC5A9 [PMID 1372904, 1415574, 7537337, 7789985, 8282810, 9823300 and 5 more].
AKR7A2 catalyses a step that precedes the step catalysed by ADH1A [PMID 1537826, 2296157, 9823300, 12071861, 15987839]; ADH1B [PMID 1537826, 2296157, 9823300, 12071861, 15987839]; ADH1C [PMID 1537826, 2296157, 9823300, 12071861, 15987839]; ADH4 [PMID 1537826, 2296157, 9823300, 12071861, 15987839]; ADH5 [PMID 1537826, 2296157, 9823300, 12071861, 15987839]; ADH6 [PMID 1537826, 2296157, 9823300, 12071861, 15987839]; ADH7 [PMID 1537826, 2296157, 9823300, 12071861, 15987839]; ADHFE1 [PMID 1537826, 2296157, 9823300, 12071861, 15987839]; AKR1A1 [PMID 1537826, 2296157, 9823300, 12071861, 15987839]; AKR1B1 [PMID 1537826, 2296157, 9823300, 12071861, 15987839]; ALDH1A1 [PMID 2296157, 6487654, 9823300, 12071861, 15987839]; ALDH1A2 [PMID 2296157, 6487654, 9823300, 12071861, 15987839]; ALDH1A3 [PMID 2296157, 6487654, 9823300, 12071861, 15987839]; ALDH3A1 [PMID 2296157, 6487654, 9823300, 12071861, 15987839]; ALDH3A2 [PMID 2296157, 6487654, 9823300, 12071861, 15987839]; ALDH3B1 [PMID 2296157, 6487654, 9823300, 12071861, 15987839]; ALDH3B2 [PMID 2296157, 6487654, 9823300, 12071861, 15987839]; ALDH7A1 [PMID 2296157, 6487654, 9823300, 12071861, 15987839]; ALDH9A1 [PMID 2296157, 6487654, 9823300, 12071861, 15987839]; PTGR3 [PMID 1537826, 2296157, 9823300, 12071861, 15987839]; SORD [PMID 9823300, 12071861, 14965227].
AKR7A2 controls consumption of (R)-lactaldehyde [PMID 1537826, 9823300, 12071861]; (R)-propane-1,2-diol [PMID 2296157, 9823300, 12071861, 15987839]; D-glucopyranose [PMID 9823300, 12071861]; L-arabinose [PMID 9823300, 12071861, 12359133, 15234337]; hydroxyacetone [PMID 1537826, 9823300, 12071861]; methylglyoxal [PMID 1537826, 2296157, 9823300, 12071861, 15987839].
AKR7A2 controls production of (R)-lactaldehyde [PMID 2296157, 9823300, 12071861, 15987839]; (R)-propane-1,2-diol [PMID 1537826, 9823300, 12071861]; (S)-propane-1,2-diol [PMID 1537826, 9823300, 12071861]; D-glucitol [PMID 9823300, 12071861]; L-arabinitol [PMID 9823300, 12071861, 12359133, 15234337]; hydroxyacetone [PMID 1537826, 9823300, 12071861].